Possible Homo sapiens genes, matched automatically to the figure's text: ODC1, UMPS, SLC25A21, AMD1, SMS, TBX4, SEPHS1, PDSS1

Caption: Polyamine biosynthesis pathway with structures of human enzymes. In the co-first steps, S-adenosylmethionine (AdoMet) and L-ornithine are converted to decarboxylated S-adenosylmethionine (dcAdoMet) and putrescine by AdoMetDC (magenta PDB ID 1JEN) and ODC (red/gray PDB ID 1D7K), respectively. Putrescine is then converted to spermidine using dcAdoMet as the aminopropyl donor by SPDS (blue/gray PDB ID 2O07). Spermidine is then converted to spermine using a second dcAdoMet as an aminopropyl donor by SPS (orange/gray PDB ID 3C6K). Gray structures indicate the second chain of homodimer pairs
Paper: Multi-Temperature Crystallography of S-Adenosylmethionine Decarboxylase Observes Dynamic Loop Motions. Jenitha R. Patel, et al. Biomolecules. 2025 Sep;15(9). PMC12467396, F1
Pathway figure: Polyamine biosynthesis pathway with structures of human enzymes
